Reaction: H(+) (MNXM1) [side 1] + ADP (MNXM40333) [side 1] + Aeruginopeptin 95B (MNXM40380) [side 1] + phosphate (MNXM9) [side 1] = ATP (MNXM3) [side 1] + Aeruginopeptin 95B (MNXM40380) [side 2] + H2O (WATER) [side 1]
Mass and charge balanced. Transport between compartments.
Compounds:
- H(+) (MNXM1; mnx:PROTON), H, charge 1, SMILES [H+]
- ADP (MNXM40333; chebi:456216), C10H12N5O10P2, charge -3, SMILES NC1=NC=NC2=C1N=CN2[C@@H]1O[C@H](COP(=O)([O-])OP(=O)([O-])[O-])[C@@H](O)[C@H]1O
- Aeruginopeptin 95B (MNXM40380; chebi:80073), C56H79N9O17, charge 0, SMILES CCC(C)C1NC(=O)C(CC2=CC=CC=C2)N(C)C(=O)C(C(C)O)N2C(=O)C(CCC2O)NC(=O)C(CC2C=CC(O)CC2)NC(=O)C(NC(=O)C(CCC(N)=O)NC(=O)C(NC(=O)C(O)CC2=CC=C(O)C=C2)C(C)O)C(C)OC1=O
- phosphate (MNXM9; chebi:43474), HO4P, charge -2, SMILES [H]OP(=O)([O-])[O-]
- ATP (MNXM3; chebi:30616), C10H12N5O13P3, charge -4, SMILES NC1=NC=NC2=C1N=CN2[C@@H]1O[C@H](COP(=O)([O-])OP(=O)([O-])OP(=O)([O-])[O-])[C@@H](O)[C@H]1O
- H2O (WATER; mnx:WATER), H2O, charge 0, SMILES [H]O[H]

The same reaction in each source database:
- ModelSEED: H2O [inside] + ATP [inside] + Aeruginopeptin 95B [outside] = ADP [inside] + Phosphate [inside] + H+ [inside] + Aeruginopeptin 95B [inside]

Names: oligopeptide-transporting ATPase; 3.6.3.23-RXN.ce.metaexp.CPD-10381_CPD-10381; ATP phosphohydrolase (oligopeptide-importing); oligopeptide permease
EC numbers: 3.6.3.23 (Transferred entry: 7.4.2.6)
Source identifiers: ModelSEED rxn18604
MetaNetX MNXR174917
